Runx3: innate immunity interactions
Curated in InnateDB. Organism: Mus musculus.

Runx3 physically associates with Clec12a gene (physical association; Clec12a DNA). chromatin immunoprecipitation array, dendritic cell, bone marrow, PMID 24204843
Runx3 physically associates with Cx3cr1 gene (physical association; Cx3cr1 DNA). chromatin immunoprecipitation array, dendritic cell, bone marrow, PMID 24204843
Runx3 physically associates with Flt3 gene (physical association; Flt3 DNA). chromatin immunoprecipitation array, dendritic cell, bone marrow, PMID 24204843
Runx3 physically associates with Itgam gene (physical association; Itgam DNA). chromatin immunoprecipitation array, dendritic cell, bone marrow, PMID 24204843
Runx3 physically associates with Itgax gene (physical association; Itgax DNA). chromatin immunoprecipitation array, dendritic cell, bone marrow, PMID 24204843
Runx3 physically associates with Rbpj gene (physical association; Rbpj DNA). chromatin immunoprecipitation array, dendritic cell, bone marrow, PMID 24204843